Organism: Plasmodium falciparum (isolate 3D7)

Member: Serine hydroxymethyltransferase, gene SHMT, UniProt Q8I566, EC 2.1.2.1
  (6R)-5,10-methylene-5,6,7,8-tetrahydrofolate + glycine + H2O = (6S)-5,6,7,8-tetrahydrofolate + L-serine [RHEA:15481] PMID:11071283, PMID:19591883, PMID:24914963
  Cofactors: pyridoxal 5'-phosphate
  Regulation: Redox regulation; active in reducing conditions, inactive in oxidizing conditions. The reduction of the cysteine pairs allows the access binding of the tetrahydrofolate substrate to its binding site. This mechanism appears to be unique to Plasmodium species.
  Location: Cytoplasm. Mitochondrion matrix. Plastid, apicoplast. Nucleus
  Evidence for the pathway: curator inference (PMID:11071283, PMID:24914963)

Pathway: tetrahydrofolate interconversion (one-carbon metabolism) in Plasmodium falciparum (isolate 3D7).
